Caption: Overview of the cellular TME composition and major molecular pathways associated with IO sensitivity (left) and resistance (right). IO sensitivity is depicted by an immunogenic TME, comprising the activation of effector immune cells (e.g. tumor infiltrating lymphocytes (TIL), dendritic cells (CD) and natural killer cells (NK)). Naïve T cells undergo activation and priming in close association to B cells within tertiary lymphoid structures (TLS). T effector cells transmigrate to the stromal TME compartment via high endothelial venules (HEV), tightly regulated by immunomodulatory tumor endothelial cells (TEC; not illustrated) in the HEV endothelium. Cancer cell intrinsic molecular pathways that enhance TME immunogenicity involve interferon type I (IFN I) expression, which is, amongst other stressors, induced by cytosolic RIG-I or by an activated STING pathway. IO sensitivity is enhanced in a TME with high PD-L1 expression by cancer and immune cells. High neo-antigen expression by cancer cells as result of high tumor mutational burden (TMB), e.g. induced by PARP inhibition, enhances TME immunogenicity and IO sensitivity. IO resistance is marked by an immunosuppressive TME and includes, on a cellular basis, infiltration of T regulatory cells (Treg) and myeloid derived suppressor cells (MDSC) as well as M2 macrophages (not shown). CD73 and, thus, adenosine expression by cancer cells or fibroblasts leads to inhibition of TIL and promotion of Treg; CD73 upregulation associates with cancer immune evasion. Also, up-regulation of alternative immune checkpoints e.g. LAG-3 and TIM-1 by immune cells enhances IO resistance. Cancer associated fibroblasts (CAF) depict both immunosuppressive and immunostimulatory functions, e.g. via chemokine release. Upregulation of the chemokine receptor CCR-4 is associated with IO resistance. Vascular endothelial growth factor (VEGF) gets ubiquitously expressed in the TME (not illustrated, see Fig. ). It has immunosuppressive functions by inhibiting effector immune cells (e.g. TIL, NK, DC), upregulating inhibitory immune checkpoints (e.g. PD-L1) and by promoting Treg and MDSC. Tumor growth promoting neo-angiogenesis (not illustrated) is driven by hypoxia and, thus, VEGF expression
Paper: Overcoming immunotherapy resistance in non-small cell lung cancer (NSCLC) - novel approaches and future outlook. Lena Horvath, et al. Mol Cancer. 2020;19:141. PMC7488475, F1
Pathway figure: Cellular TME composition and major molecular pathways associated with IO sensitivity (left) and resistance (right)
